Organism: Escherichia coli (strain UTI89 / UPEC)

Sub-pathway: D-glucose from alpha,alpha-trehalose
Step 1 of 1: Cytoplasmic trehalase, gene treF (UTI89_C4051), UniProt Q1R584, EC 3.2.1.28
  alpha,alpha-trehalose + H2O = alpha-D-glucose + beta-D-glucose [RHEA:32675]
  Location: Cytoplasm
  Function: Hydrolyzes trehalose to glucose. Could be involved, in cells returning to low osmolarity conditions, in the utilization of the accumulated cytoplasmic trehalose, which was synthesized in response to high osmolarity.
  Evidence for the pathway: by sequence model

Pathway: trehalose degradation (glycan degradation) in Escherichia coli (strain UTI89 / UPEC).
